Organism: Mus musculus
Assembly: Heterotrimer

Components:
1. iron(3+) (CHEBI:29034), 1 copy
2. zinc(2+) (CHEBI:29105), 1 copy
3. calcium(2+) (CHEBI:29108), 8 copies
4. Ppp3cb (Serine/threonine-protein phosphatase 2B catalytic subunit beta isoform, UniProt P48453), 1 copy
5. UniProt P62204, 1 copy
6. Ppp3r1 (Calcineurin subunit B type 1, UniProt Q63810), 1 copy

EC: 3.1.3.16
Rhea reactions: RHEA:20629, RHEA:47004
Evidence: biological system reconstruction evidence based on inference from background scientific knowledge used in manual assertion (ECO:0005547)
References: PMID 27597899, PMID 15757646, PMID 11123943, PMID 17640527, PMID 9660947, PMID 22688515, PMID 22343722, PMID 8631904, PMID 18296442, PMID 11015619

Complex: Calcineurin-Calmodulin complex, beta-R1 variant
Complex Portal accession: CPX-1011
Also called: Protein phosphatase 2B complex; Protein phosphatase 3 complex; PP2B complex; PP2BB-CANB1-CALM complex; CALM1:PPP3CB:PPP3R1; CALM2:PPP3CB:PPP3R1; CALM3:PPP3CB:PPP3R1; CnA-CnB-Calm complex

A calcium-dependent, calmodulin-stimulated protein phosphatase complex that is activated by elevated cytoplasmic calcium ion concentrations. Important for many cellular activities such as homeostasis, angiogenesis, myogenesis, adipogenesis, osteogenesis, chondrocyte differentiation, cardiovascular system development, pancreatic beta-cell proliferation, hair follicle cell differentiation and remodeling, and activities of cells of the immune. Plays a pivotal role during nervous system development and in various functions of mature central and peripheral nervous system. Regulates the NFAT signaling cascade by binding to and dephosphorylating NFAT leading to nuclear translocation of this larger complex and increasing the DNA-binding affinity of the NFAT family of transcription factors. Calcineurin also promotes nuclear retention of NFAT by masking nuclear export signals (NES) and preventing NES-dependent nuclear export. Altered calcineurin-NFAT activation can mediate both neuroprotective and neurodegenerative signals. Modulates Ca2+-dependent inactivation (CDI) of voltage-gated L-type Ca2+ channels. CDI is initiated by Ca2+ binding to channel-associated calmodulin and subsequent activation of calcineurin, which is targeted to L channels by the A-kinase-anchoring protein AKAP5. Channel activity is activated by phosphorylation of AKAP5-bound Protein Kinase A.

Properties: Calcineurin substrates share a recognition sequence of the formula PxIxIT. At low calcium concentrations, the catalytic subunit (CnA) PPP3CA exists in an inactive state, where the autoinhibitory domain (AID) binds to the active-site cleft of the catalytic domain. Upon an increase in calcium concentration the regulatory subunits Calcineurin B (PPP3R1) and Calmodulin each bind four calcium ions causing a conformational change of the regulatory domain of CnA which leads to activation of the phosphatase.

Gene Ontology: negative regulation of calcium ion import across plasma membrane (GO:1905949); calmodulin-dependent protein phosphatase activity (GO:0033192); cytosol (GO:0005829); positive regulation of calcineurin-NFAT signaling cascade (GO:0070886); calcineurin complex (GO:0005955)